Olfr877 (MGI:MGI:3030711)
Organism: Mus musculus
Type: Gene Ontology causal activity model

Annotated activities:
- Or8b9 acts causally upstream of or within sensory perception of smell [sequence alignment: PMID 14611657]
- Or8b9 acts causally upstream of or within G protein-coupled receptor signaling pathway [sequence alignment: PMID 14611657]
- Or8b9 has olfactory receptor activity [sequence alignment: PMID 14611657]
Other statements:
- Or8b9 (located in membrane) [sequence alignment: PMID 14611657]